Organism: Xanthomonas phaseoli pv. phaseoli (Xanthomonas campestris pv. phaseoli)

Sub-pathway: 5-aminolevulinate from L-glutamyl-tRNA(Glu)
Step 1 of 2: Glutamyl-tRNA reductase, gene hemA, UniProt P42808, EC 1.2.1.70
  (S)-4-amino-5-oxopentanoate + tRNA(Glu) + NADP(+) = L-glutamyl-tRNA(Glu) + NADPH + H(+) [RHEA:12344]
  Evidence for the pathway: by sequence model
Step 2 of 2: Glutamate-1-semialdehyde 2,1-aminomutase, gene hemL, UniProt Q06741, EC 5.4.3.8
  (S)-4-amino-5-oxopentanoate = 5-aminolevulinate [RHEA:14265]
  Cofactors: pyridoxal 5'-phosphate
  Location: Cytoplasm

Pathway: protoporphyrin-IX biosynthesis (porphyrin-containing compound metabolism) in Xanthomonas phaseoli pv. phaseoli (Xanthomonas campestris pv. phaseoli).
